Reaction: H(+) + O2 + N-hydroxy-L-trihomomethionine + NADPH = NADP(+) + N,N-dihydroxy-L-trihomomethionine + H2O
Mass and charge balanced.
Compounds:
- H(+) (MNXM1; mnx:PROTON), H, charge 1, SMILES [H+]
- O2 (MNXM735438; chebi:15379), O2, charge 0, SMILES O=O
- N-hydroxy-L-trihomomethionine (MNXM736769; chebi:134666), C8H16NO3S, charge -1, SMILES CSCCCCC[C@H](NO)C(=O)[O-]
- NADPH (MNXM738702; chebi:57783), C21H26N7O17P3, charge -4, SMILES NC(=O)C1=CN([C@@H]2O[C@H](COP(=O)([O-])OP(=O)([O-])OC[C@H]3O[C@@H](N4C=NC5=C4N=CN=C5N)[C@H](OP(=O)([O-])[O-])[C@@H]3O)[C@@H](O)[C@H]2O)C=CC1
- NADP(+) (MNXM5; chebi:58349), C21H25N7O17P3, charge -3, SMILES NC(=O)C1=CC=C[N+]([C@@H]2O[C@H](COP(=O)([O-])OP(=O)([O-])OC[C@H]3O[C@@H](N4C=NC5=C4N=CN=C5N)[C@H](OP(=O)([O-])[O-])[C@@H]3O)[C@@H](O)[C@H]2O)=C1
- N,N-dihydroxy-L-trihomomethionine (MNXM736693; chebi:134667), C8H16NO4S, charge -1, SMILES CSCCCCC[C@@H](C(=O)[O-])N(O)O
- H2O (WATER; mnx:WATER), H2O, charge 0, SMILES [H]O[H]

The same reaction in each source database:
- ModelSEED: NADPH + O2 + H+ + N-hydroxytrihomomethionine = H2O + NADP + N, N-dihydroxytrihomomethionine

Names: RXN-13022.c
EC numbers: 1.14.13.-
Source identifiers: ModelSEED rxn23323
MetaNetX MNXR176562
